EC 1.17.1.3: leucoanthocyanidin reductase (BRENDA) (part 1 of 2)
Reaction: (2R,3S)-catechin + NADP+ + H2O = 2,3-trans-3,4-cis-leucocyanidin + NADPH + H+
Class: Oxidoreductases > Acting on CH or CH2 groups > With NAD+ or NADP+ as acceptor
Synonyms: ANR, anthocyanidin reductase, BAN, LAR, LAR1, leucoanthocyanidin 4-reductase, leucoanthocyanidin reductase, leucocyanidin reductase, More, PtrLAR1, PtrLAR3, reductase, leucoanthocyanidin, TcLAR
KEGG pathways: Biosynthesis of secondary metabolites; Flavonoid biosynthesis
MetaCyc pathways: 2,3-cis-flavanols biosynthesis; 2,3-trans-flavanols biosynthesis; proanthocyanidins biosynthesis from flavanols

Protein:
- Onobrychis viciifolia, Arabidopsis thaliana, Medicago truncatula, Camellia sinensis, Vitis vinifera, Populus trichocarpa, Theobroma cacao, Gossypium hirsutum [Tanner 1993, Xie 2003, Punyasiri 2004, Gagne 2009, Wang 2013, Liu 2013, Yuan 2012, Xiao 2014]
- Xijinhaitang; Malus sikkimensis [Liao 2015]
- Xiongyuehaitang; Malus prunifolia [Liao 2015]
- barley; Hordeum vulgare [Tanner 1993]
- cv. Cabernet-Sauvignon; Vitis vinifera [Lacampagne 2010]
- cv. Columbia, gene BANYULS; Arabidopsis thaliana [Xie 2004]
- cv. Othello, sainfoin; Onobrychis viciifolia [Joseph 1998]
- douglas fir; Pseudotsuga menziesii [Stafford 1984]
- gene BANYULS; Medicago truncatula [Xie 2004]
- var. nana, Aihuahong; Malus asiatica, Malus asiatica Nakai [Liao 2015]
- A0A1B4ZAW1, A0A1B4ZAW2, A0A1B4ZAW7 (A0A1B4ZAW1: cvs. Sachiizumi, Harunoibuki, 2SL05-1, Asahimurazairai, and Asahimurazairai/Kyushu PL4, from Japan; A0A1B4ZAW2: cvs. Sachiizumi, Harunoibuki, 2SL05-1, Asahimurazairai, and Asahimurazairai/Kyushu PL4, from Japan; A0A1B4ZAW7: cvs. Sachiizumi, Harunoibuki, 2SL05-1, Asahimurazairai, and Asahimurazairai/Kyushu PL4, from Japan); Fagopyrum esculentum [Matsui 2016]
- A0A286QXX3, A0A286QXY4, LARa (I1E425) (A0A286QXX3: cv. Shuchazao, TRI2043, grown in an experimental tea field at Anhui agricultural university, Hefei, China (east longitude 117.27, north latitude 31.86); A0A286QXY4: cv. Shuchazao, TRI2043, grown in an experimental tea field at Anhui agricultural university, Hefei, China (east longitude 117.27, north latitude 31.86); LARa (I1E425): cv. Shuchazao, TRI2043, grown in an experimental tea field at Anhui agricultural university, Hefei, China (east longitude 117.27, north latitude 31.86)); Camellia sinensis [Wang 2018]
- A1XEF4, A1XEF7 (A1XEF4: isoform LAR1; A1XEF7: isoform LAR2); Lotus corniculatus [Paolocci 2007]
- LAR (E4W4T1) (cv. of Chinese origin, gene DkLAR; cv. of Japanese origin, gene DkLAR; LAR (E4W4T1): cv. of Chinese origin, gene DkLAR); Diospyros kaki, Diospyros kaki Luotian-tianshi [Wang 2010]
- LAR (Q84V83); Desmodium uncinatum [Tanner 2003]
- LAR (W6EL68); Camellia sinensis [Kumar 2017]
- LAR (W6EL68) (cv. Shuchazao); Camellia sinensis [Zhao 2017]
- lar1 (Q4W2K4) (LAR1); Vitis vinifera [Mauge 2010]
- lar1 (Q4W2K4), lar2 (Q4W2K6) (lar1 (Q4W2K4): cv. Cabernet Sauvignon, grown in a vineyard at Shanxi Agricultural University, located in Taigu County, Shanxi Province, China; lar2 (Q4W2K6): cv. Cabernet Sauvignon, grown in a vineyard at Shanxi Agricultural University, located in Taigu County, Shanxi Province, China); Vitis vinifera [Wen 2015]
- lar1 (Q4W2K5), lar2 (Q4W2K6) (lar1 (Q4W2K5): isoform LAR1; isoform LAR1; lar2 (Q4W2K6): isoform LAR2; isoform LAR2); Vitis vinifera [Bogs 2005]
- LAR2 (Q3S9L6), lar1 (Q4W2K5) (LAR2 (Q3S9L6): isoform LAR2; lar1 (Q4W2K5): isoform LAR1); Vitis vinifera [Pfeiffer 2006]
- LAR2 (Q5D7Y1), LAR1 (Q5D7Y2) (LAR2 (Q5D7Y1): cv. Fuji; LAR1 (Q5D7Y2): cv. Fuji); Malus domestica [Liao 2015]
- LAR2 (Q5D7Y1), LAR1 (Q5D7Y2) (LAR2 (Q5D7Y1): isoform LAR2; LAR1 (Q5D7Y2): isoform LAR1); Malus domestica [Pfeiffer 2006]
- LAR3 (X2CYU7) (4 different populations); Picea abies [Nemesio-Gorriz 2016]
- LARa (I1E425) (cv. TRI2043, blister blight-resistant tea cultivar); Camellia sinensis [Pang 2013]
- MTR_1g093720 (Q3KN75); Medicago truncatula, Medicago truncatula ecotype R108 [Liu 2016]
- V9PJ26 (cvs. Hokkai T8 and Hokkai T10); Fagopyrum tataricum [Kim 2014]

Reaction and mechanism:
- (2R,3S)-catechin + NADP+ + H2O = 2,3-trans-3,4-cis-leucocyanidin + NADPH + H+ (two-step catalytic mechanism involving the formation of an enzyme-bound quinone methide intermediate prior to reduction, overview. A concerted dehydration precedes an NADPH-mediated hydride transfer at C4. The dehydration step involves a Lys-catalyzed deprotonation of the phenolic OH7 through a bridging water molecule and a His-catalyzed protonation of the benzylic hydroxyl at C4. The resulting quinone methide serves as an electrophilic target for hydride transfer at C4. The role of the lysine is to promote the formation of this intermediate by catalyzing the deprotonation of a phenolic hydroxyl); Vitis vinifera [Mauge 2010]

Natural substrates and products:
- enzyme contributes to proanthocyanidin synthesis in fruit, and the tissue and temporal-specific regulation of the gene determines proanthocyanidin accumulation and composition during grape berry development; Vitis vinifera [Bogs 2005]
- enzyme is important in biosynthesis of catchin, epigallocatechin, and anthocyanidins, flavonoid metabolism in tea leaves, overview; Camellia sinensis [Punyasiri 2004]
- enzyme is involved in the biosynthesis of condensed tannins in the flavonoid pathway converting anthocyanidins into 2,3-cis-flavan-3-ols, overview; Arabidopsis thaliana, Medicago truncatula [Xie 2004]
- enzyme is involved in the biosynthesis of condensed tannins or proanthocyanidins 3,4-cis-leucoanthocyanidin, first committed step, anthocyanidin pathway overview; Desmodium uncinatum [Tanner 2003]
- leucoanthocyanidin reductase catalyzes the NADPH-dependent reduction of 2R,3S,4S-flavan-3,4-diols into 2R,3S-flavan-3-ols; Vitis vinifera [Mauge 2010]
- (2R,3S)-catechin + NADP+ + H2O <=> 2,3-trans-3,4-cis-leucocyanidin + NADPH + H+; Diospyros kaki, Diospyros kaki Luotian-tianshi, Vitis vinifera [Wang 2010, Lacampagne 2010]
- 2,3-trans-3,4-cis-leucocyanidin + NADPH + H+ -> (2R,3S)-catechin + NADP+ + H2O; Camellia sinensis, Vitis vinifera, Fagopyrum esculentum, Medicago truncatula, Medicago truncatula ecotype R108, Picea abies, Fagopyrum tataricum [Kumar 2017, Wen 2015, Matsui 2016, Zhao 2017, Liu 2016, Pang 2013, Nemesio-Gorriz 2016, Wang 2018, Kim 2014]
- 2,3-trans-3,4-cis-leucocyanidin + NADPH -> (2R,3S)-catechin + NADP+ + H2O; Onobrychis viciifolia, Desmodium uncinatum, Hordeum vulgare, Arabidopsis thaliana, Medicago truncatula [Joseph 1998, Tanner 2003, Tanner 1993, Xie 2003]
- 2,3-trans-3,4-cis-leucocyanidin + NADPH -> (2R,3S)-catechin + NADP+ + H2O (proanthocyanidin biosynthesis); Pseudotsuga menziesii [Stafford 1984]
- 3,4-cis-leucoanthocyanidin + NADPH -> 2,3-trans-catechin + NADP+ + H2O (product: no formation of 2,3-cis-epicatechin); Desmodium uncinatum [Tanner 2003]
- 4beta-(S-cysteinyl)-epicatechin + NADPH + H+ -> epicatechin + cysteine + NADP+ (enzyme LAR generates epicatechin from epicatechin-cysteine conjugate in an NADPH-dependent manner in hairy roots. 4beta-(S-Cysteinyl)-epicatechin provides the extension unit during procyanidin polymerization); Medicago truncatula, Medicago truncatula ecotype R108 [Liu 2016]
- cyanidin + NADPH + H+ -> (-)-epicatechin + NADP+ + H2O (product: i.e. (2R,3R)-3-cis-flavan-3-ol); Arabidopsis thaliana, Medicago truncatula [Xie 2004]

Substrates and products:
- substrate preference in descending order: cyanidin, pelargonidin, delphinidin; Medicago truncatula [Xie 2004]
- substrate preference in descending order: delphinidin, pelargonidin, cyanidin; Arabidopsis thaliana [Xie 2004]
- the coenzyme and substrate binding pocket is preformed in the apoprotein and not markedly altered upon NADPH binding, ternary complex structure, substrate binding site structure, overview. Ordering of a short 3_10 helix associated with substrate binding, His122 and Lys140 act as acid-base catalysts; Vitis vinifera [Mauge 2010]
- (2R,3R)-dihydromyricetin + NADPH -> gallocatechin + NADP+ + H2O (combined dihydroflavonol 4-reductase/leucoanthocyanidin 4-reductae activity); Camellia sinensis [Punyasiri 2004]
- (2R,3R)-dihydroquercetin + NADPH -> (2R,3S)-catechin + NADP+ + H2O (combined dihydroflavonol 4-reductase/leucoanthocyanidin 4-reductae activity, 2-step reaction); Camellia sinensis [Punyasiri 2004]
- (2S)-eriodictyol + NADPH -> luteoliflavan + NADP+ + H2O (flavan formation by combined flavanone 4-reductase/leucoanthocyanidin 4-reductae activity); Camellia sinensis [Punyasiri 2004]
- (2S)-naringenin + NADPH -> ? (flavan formation by combined flavanone 4-reductase/leucoanthocyanidin 4-reductae activity); Camellia sinensis [Punyasiri 2004]
- 2,3-trans-3,4-cis-leucoanthocyanidin + NADPH -> (2R,3S)-catechin + NADP+ + H2O; Camellia sinensis [Punyasiri 2004]
- 2,3-trans-3,4-cis-leucocyanidin + NADH + H+ <=> (2R,3S)-catechin + NAD+ + H2O (30% activity compared to NADPH); Desmodium uncinatum [Tanner 2003]
- 2,3-trans-3,4-cis-leucocyanidin + NADPH + H+ -> (2R,3S)-catechin + NADP+ + H2O; Vitis vinifera [Bogs 2005]
- 2,3-trans-3,4-cis-leucocyanidin + NADPH + H+ -> (2R,3S)-catechin + NADP+ + H2O (both isoforms LAR1 and LAR2); Vitis vinifera, Malus domestica [Pfeiffer 2006]
- 2,3-trans-3,4-cis-leucocyanidin + NADPH -> (2R,3S)-catechin + NADP+ + H2O (enzyme acts mainly on the 3,4-cis rather than the 3,4-trans isomer); Pseudotsuga menziesii [Stafford 1984]
- 3,4-cis-leucoanthocyanidin + NADPH -> 2,3-trans-catechin + NADP+ + H2O; Theobroma cacao [Liu 2013]
- 3,4-cis-leucodelphinidin + NADPH -> 2,3-trans-gallocatechin + NADP+ + H2O; Desmodium uncinatum [Tanner 2003]
- 3,4-cis-leucodelphinidin + NADPH -> ? + NADP+ + H2O; Desmodium uncinatum, Arabidopsis thaliana, Medicago truncatula [Tanner 2003, Xie 2003]
- 3,4-cis-leucopelargonidin + NADPH -> 2,3-trans-afzelechin + NADP+ + H2O; Desmodium uncinatum [Tanner 2003]
- 3,4-cis-leucopelargonidin + NADPH -> ? + NADP+ + H2O; Desmodium uncinatum, Arabidopsis thaliana, Medicago truncatula [Tanner 2003, Xie 2003]
- 3,4-cis-leucopelargonidin + NADPH -> ? + NADP+ + H2O (both isoforms LAR1 and LAR2); Vitis vinifera [Pfeiffer 2006]
- 3,4-cis-leucopelargonidin + NADPH -> ? + NADP+ + H2O (substrate only for isoform LAR2); Malus domestica [Pfeiffer 2006]
- 4beta-(S-cysteinyl)-epicatechin + NADPH + H+ -> epicatechin + cysteine + NADP+ (enzyme LAR generates epicatechin from epicatechin-cysteine conjugate in an NADPH-dependent manner); Medicago truncatula, Medicago truncatula ecotype R108 [Liu 2016]
- cyanidin + NADPH + H+ -> (-)-epicatechin + (-)-catechin + NADP+ + H2O (product: (-)-epicatechin, i.e. (2R,3R)-3-cis-flavan-3-ol, is the major product, formation of (-)-catechin by nonenzymatic epimerization is possible); Arabidopsis thaliana, Medicago truncatula [Xie 2004]
- delphinidin + NADPH -> (-)-epigallocatechin + (-)-gallocatechin + NADP+ + H2O (product: (-)-epigallocatechin is the major product, formation of (-)-gallocatechin by nonenzymatic epimerization is possible); Arabidopsis thaliana, Medicago truncatula [Xie 2004]
- dihydroquercetin + NADPH + H+ -> (+)-catechin + NADP+ + H2O; Vitis vinifera [Wen 2015]
- dihydroquercetin + NADPH + H+ -> (2R,3S)-catechin + NADP+ + H2O; Vitis vinifera [Wen 2015]
- dihydroquercetin + NADPH -> (2R,3S)-catechin + NADP+ + H2O; Vitis vinifera [Gagne 2009]
- dihydroquercetin + NADPH -> (2R,3S)-catechin + NADP+ + H2O (double step reduction); Pseudotsuga menziesii [Stafford 1984]
- leucodelphinidin + NADPH -> ? + NADP+ + H2O (both isoforms LAR1 and LAR2); Vitis vinifera, Malus domestica [Pfeiffer 2006]
- luteoforol + NADPH -> luteoliflavan + NADP+ + H2O (i.e. 3-deoxyleucocyanidin, both isoforms LAR1 and LAR2); Vitis vinifera, Malus domestica [Pfeiffer 2006]
- pelargonidin + NADPH -> (-)-epiafzelechin + (-)-afzelechin + NADP+ + H2O (product: (-)-epiafzelechin is the major product, formation of (-)-afzelechin by nonenzymatic epimerization is possible); Arabidopsis thaliana, Medicago truncatula [Xie 2004]

Cofactors:
- NADH; Hordeum vulgare, Onobrychis viciifolia, Arabidopsis thaliana, Medicago truncatula [Tanner 1993, Xie 2003, Xie 2004]
- NADH (30% the rate of NADPH); Desmodium uncinatum [Tanner 2003]
- NADPH; Desmodium uncinatum, Arabidopsis thaliana, Medicago truncatula, Diospyros kaki, Vitis vinifera, Camellia sinensis, Fagopyrum esculentum, Fagopyrum tataricum [Tanner 2003, Xie 2003, Wang 2010, Lacampagne 2010, Kumar 2017, Wen 2015, Matsui 2016, Liu 2016, Pang 2013, Wang 2018, Kim 2014]
- NADPH (dependent); Pseudotsuga menziesii [Stafford 1984]
- NADPH (dependent on); Camellia sinensis [Punyasiri 2004]
- NADPH (dependent on, binding site structure, overview); Vitis vinifera [Mauge 2010]
- NADPH (preferred over NADH); Hordeum vulgare, Onobrychis viciifolia [Tanner 1993]
- NADPH (slight preference for); Medicago truncatula [Xie 2004]
- NADPH (specific for, positive cooperativity); Arabidopsis thaliana [Xie 2004]

Metals and ions:
- enzyme is not affected by Na+ at up to 400 mM; Arabidopsis thaliana [Xie 2004]

Inhibitors (-):
- no inhibition by (+)-catechin and dihydroquercetin; Medicago truncatula [Xie 2004]
- overview: phenylpropanoids; Desmodium uncinatum [Tanner 2003]
- (+)-catechin; Arabidopsis thaliana [Xie 2004]
- 2,3-cis-flavan-3,4-diol (slight inhibition); Desmodium uncinatum [Tanner 2003]
- 2,3-cis-flavan-3-ol (product inhibition); Desmodium uncinatum [Tanner 2003]
- 2-(3,4-dihydroxyphenyl)-3,5,7-trihydroxychromenium (48% inhibition at 0.006 mM); Desmodium uncinatum [Tanner 2003]
- 3,4-trans-leucocyanidin (50% inhibition at 0.12 mM); Desmodium uncinatum [Tanner 2003]
- 3,4-trans-leucopelargonidin (50% inhibition at 0.46 mM); Desmodium uncinatum [Tanner 2003]
- afzelechin (50% inhibition at 0.014 mM); Desmodium uncinatum [Tanner 2003]
- catechin (50% inhibition at 0.012 mM); Desmodium uncinatum [Tanner 2003]
- cyanidin (substrate inhibition at high concentration); Arabidopsis thaliana [Xie 2004]
- delphinidin (97% inhibition at 0.06 mM); Desmodium uncinatum [Tanner 2003]
- dihydroquercetin; Arabidopsis thaliana [Xie 2004]
- dihydroquercetin (60% inhibition at 0.01 mM); Desmodium uncinatum [Tanner 2003]
- epi-gallocatechin (50% inhibition at 1.4 mM); Desmodium uncinatum [Tanner 2003]
- eriodictyol (53% inhibition at 0.01 mM); Desmodium uncinatum [Tanner 2003]
- gallocatechin (50% inhibition at 0.28 mM); Desmodium uncinatum [Tanner 2003]
- Na+ (above 200 mM); Medicago truncatula [Xie 2004]
- NADP+ (50% inhibition at 0.5 mM; slight inhibition); Desmodium uncinatum [Tanner 2003]
- pelargonidin (55% inhibition at 0.006 mM); Desmodium uncinatum [Tanner 2003]
- pelargonidin (substrate inhibition at high concentration); Arabidopsis thaliana [Xie 2004]
- quercetin; Arabidopsis thaliana, Medicago truncatula [Xie 2004]

KM:
- enzyme shows typical Michaelis-Menten kinetics for each substrate; Medicago truncatula [Xie 2004]
- 0.0004 mM for NADPH (pH 7.0, 30°C); Desmodium uncinatum [Tanner 2003]
- 0.005 mM for 3,4-cis-leucodelphinidin (pH 7.0, 30°C); Desmodium uncinatum [Tanner 2003]
- 0.006 mM for 2,3-trans-3,4-cis-leucocyanidin (pH 7.0, 30°C); Desmodium uncinatum [Tanner 2003]
- 0.006 mM for 3,4-cis-leucoanthocyanidin (pH 7.0, 30°C); Desmodium uncinatum [Tanner 2003]
- 0.026 mM for 3,4-cis-leucopelargonidin (pH 7.0, 30°C); Desmodium uncinatum [Tanner 2003]
- 0.037 mM for dihydroquercetin (pH 7.4); Pseudotsuga menziesii [Stafford 1984]
- 0.042 mM for NADPH (pH 6.8, 30°C); Onobrychis viciifolia [Tanner 1993]
- 0.06 mM for 2,3-trans-3,4-cis-leucocyanidin (pH 7.0, 30°C); Desmodium uncinatum [Tanner 2003]

Specific activity:
- 150 picokatal/g fresh weight, in floral buds; Vitis vinifera [Gagne 2009]
- 22 picokatal/g fresh weight, in the exocarp at the beginning of berry growth; Vitis vinifera [Gagne 2009]
- activity of flavonoid metabolism enzymes in tea leaves; Camellia sinensis [Punyasiri 2004]
- 0.0005 µmol/min/mg (crude extract of young leafs); Onobrychis viciifolia [Joseph 1998]
- 8.7 µmol/min/mg; Desmodium uncinatum [Tanner 2003]
- 8.7 µmol/min/mg (purified native enzyme, substrate 2,3-trans-3,4-cis-leucoanthocyanidin); Desmodium uncinatum [Tanner 2003]

Function:
- FtLAR had specific amino acid motifs of ICCN and THD; Fagopyrum tataricum [Kim 2014]
- flavonoid content in wild and cultivated apples, overview; Malus domestica, Malus asiatica, Malus sikkimensis, Malus prunifolia [Liao 2015]
- leucoanthocyanidin reductase and anthocyanidin reductase are co-regulated by abscisic acid, overview; Vitis vinifera [Lacampagne 2010]
- molecular modelling and molecular docking of epicatechin-cysteine to MtLAR, based on the crystal structure of Vitis vinifera LAR; Medicago truncatula [Liu 2016]
- evolution (enzyme LAR is related to members of the reductase-epimerase-dehydrogenase protein superfamily); Camellia sinensis [Pang 2013]
- evolution (enzyme LAR3 belongs to the short-chain dehydrogenase/reductase protein family); Picea abies [Nemesio-Gorriz 2016]
- evolution (phylogenetic analysis of the LAR family, overview); Camellia sinensis [Wang 2018]
- evolution (phylogenetic analysis of the LAR family, overview. The dicotyledonous LARs can be clustered into two subgroups, which are defined as cluster I and cluster II); Camellia sinensis [Wang 2018]
- malfunction (ectopic expression of PtrLAR1 in poplar positively regulates the biosynthesis of proanthocyanidin, whereas the accumulation of anthocyanin and flavonol is significantly reduced in all transgenic plants compared to the control plants); Populus trichocarpa [Wang 2013]
- malfunction (overexpression of CsLAR causes a decrease in the proanthocyanidins in transgenic plants); Camellia sinensis [Wang 2018]
- malfunction (overexpression of PtrLAR3 in Chinese white poplar (Populus tomentosa Carr.) leads to a significant plant-wide increase in proanthocyanidin levels. In vitro assays show that crude leaf extracts from 35S:PtrLAR3 transformants are able to inhibit significantly the hyphal growth of Marssonina brunnea f.sp.multigerm tubi compared to the extracts from control plants. The transgenic 35S:PtrLAR3 poplar plants display a significant reduction in their disease symptoms compared with the control); Populus trichocarpa [Yuan 2012]
- malfunction (transgenic tobacco overexpressing TcLAR have decreased amounts of anthocyanidins and increased proanthocyanidins. Overexpressing TcLAR in Arabidopsis ldox mutant also results in elevated synthesis of not only catechin but also epicatechin); Theobroma cacao [Liu 2013]
- metabolism (flavan-3-ols are synthesized through the flavonoid pathway via leucoanthocyanidin and anthocyanidin. Leucoanthocyanidin can be converted to (+)-flavan-3-ol, e.g. (+)-catechin, by leucoanthocyanidin reductase (LAR) or to anthocyanidin by anthocyanidin synthase (ANS)); Medicago truncatula [Liu 2016]
- metabolism (leucoanthocyanidin reductase and anthocyanidin reductase are involved in biosynthesis of proanthocyanidins or condensed tannins by producing (+)-catechin and (-)-epicatechin, respectively, from leukoanthocyanidin); Vitis vinifera [Lacampagne 2010]
- metabolism (leucoanthocyanidin reductase is involved in proanthocyanidin biosynthesis in apple); Malus domestica, Malus asiatica, Malus sikkimensis, Malus prunifolia [Liao 2015]
- metabolism (the enzyme is important in biosynthesis of proanthocyanidins (PAs) such as catechin and epicatechin, the proanthocyanidin pathway exists as ametabolic channel associated with cellular membranes); Fagopyrum tataricum [Kim 2014]
- metabolism (the enzyme is involved in the flavan-3-ol/anthocyanin biosynthetic pathway. Leucoanthocyanidin reductase (LAR) and anthocyanidin reductase (ANR, EC 1.3.1.77) catalyze the formation of catechins and epicatechins from leucoanthocyanidins and anthocyanidins, respectively, overview); Camellia sinensis [Kumar 2017]
- metabolism (the enzyme is involved in the proanthocyanidin biosynthesis by forming (+)-catechin, which polymerizes to proanthocyanidins, overview); Fagopyrum esculentum [Matsui 2016]
- physiological function (leucoanthocyanidin reductase (LAR), together with anthocyanidin reductase (ANR, EC 1.3.1.77), plays an important role in the monomeric units biosynthesis of proanthocyanidins (PAs) such as catechin and epicatechin in several plants. ANR and LAR levels in tartary buckwheat might be regulated by different mechanisms for catechin and epicatechin biosynthesis under light and dark conditions. The catechin content is correlated with color pigment in roots); Fagopyrum tataricum [Kim 2014]
- physiological function (leucoanthocyanidin reductase catalyzes the NADPH-dependent reduction of 2R,3S,4S-flavan-3,4-diols into 2R,3S-flavan-3-ols, a subfamily of flavonoids that is important for plant survival and for human nutrition); Vitis vinifera [Mauge 2010]
- physiological function (leucoanthocyanidin reductase converts leucoanthocyanidin to (+)-catechin, a precursor of proanthocyanidins abundant in Japanese persimmon fruits); Diospyros kaki [Wang 2010]
- physiological function (role for leucoanthocyanidin reductase in the extension of proanthocyanidins. Monomeric flavan-3-ols do not dimerize in autopolymerization assays, whereas procyanidin B2 oligomerizes, either alone or with monomeric flavan-3-ols, suggesting that formation of epicatechin carbocation is a crucial step for proanthocyanidin assembly); Medicago truncatula [Liu 2016]
- physiological function (the enzyme catalyzes the synthesis of (+)-catechin, a flavan-3-ol that is a precursor of the proanthcyanidins from leucoanthocyanidin. Presence of two PaLAR3 allelic lineages in Picea abies. Higher resistance to Heterobasidion annosum s.l., a pathogenic basidiomycete species complex, is associated with the newly detected allele, which is found in low frequency in the four Picea abies populations. Norway spruce plants carrying at least one copy of the newly detected allele show a significant reduction in fungal growth in sapwood (FGS) after inoculation with Heterobasidion parviporum compared to their half-siblings carrying no copies, indicating dominance of this allele. The amount of (+)-catechin, the enzymatic product of PaLAR3, is significantly higher in bark of trees homozygous for the secod allele. Regulation of gene expression is responsible for effects in resistance, possibly caused by differences in cis-acting elements that are observed in the promoter region of the two alleles. PaLAR3A and PaLAR3B show similar enzymatic activity. Constitutive bark (+)-catechin content is higher in PaLAR3B homozygotes); Picea abies [Nemesio-Gorriz 2016]
- physiological function (the enzyme converts leucoanthocyanidins into nonalloylated catechins. The majority of leaf flavan-3-ols in Shuchazao's leaves are produced from the ANR pathway); Camellia sinensis [Zhao 2017]
- physiological function (the enzyme is required in the proanthocyanidin biosynthesis); Camellia sinensis [Wang 2018]
- physiological function (the relationship between the proanthocyanidin biosynthesis and the expression of genes encoding leucoanthocyanidin reductase (LAR) and anthocyanidin reductase (ANR, EC 1.3.1.77) is analyzed in fruit skin of one apple cultivar and three crab apples showing that transcript levels of LAR1 and ANR2 genes are significantly correlated with the contents of catechin and epicatechin, respectively, which suggests their active roles in proanthocyanidin biosynthesis); Malus domestica, Malus asiatica, Malus sikkimensis, Malus prunifolia [Liao 2015]

Expression:
- up-regulated (UV-C irradiation induced the transcription of Vv lar1 and Vv lar2 and the synthesis of LAR1 and LAR2 proteins, resulting in increased accumulation of flavanol polyphenol in the grape berries, quantitative real-time RT-PCR enzyme expression analysis, overview); Vitis vinifera [Wen 2015]
- up-regulated (UV-C irradiation induces the transcription of Vv lar1 and Vv lar2 and the synthesis of LAR1 and LAR2 proteins, resulting in increased accumulation of flavanol polyphenol in the grape berries, quantitative real-time RT-PCR enzyme expression analysis, overview); Vitis vinifera [Wen 2015]
- up-regulated (highest expression in roots); Populus trichocarpa [Yuan 2012]
- up-regulated (leucoanthocyanidin reductase expression in cotton fiber is much higher than their competing enzymes acting on the same substrates (dihydroflavonol 4-reductase and anthocyanidin synthase, respectively)); Gossypium hirsutum [Xiao 2014]
- up-regulated (overexpression of the myeloblastosis (MYB)14 or MYB5 transcription factors induces proanthocyanidin biosynthesis in hairy roots, LAR is induced in MYB5 overexpressing hairy roots); Medicago truncatula [Liu 2016]
- up-regulated (significantly up-regulated in brown fiber); Gossypium hirsutum [Xiao 2014]

References:
[Stafford 1984] Stafford, H.A.; Lester, H.H. Flavan-3-ol biosynthesis. The conversion of (+)-dihydroquercetin and flavan-3,4-cis-diol (leucocyanidin) to (+)-catechin by reductases extracted from cell suspension cultures of douglas fir (1984), Plant Physiol., 76, 184-186.
[Joseph 1998] Joseph, R.; Tanner, G.; Larkin, P. Proanthocyanidin synthesis in the forage legume Onobrychis viciifolia. A study of chalcone synthase, dihydroflavonol 4-reductase and leucoanthocyanidin 4-reductase in developing leaves (1998), Aust. J. Plant Physiol., 25, 271-278.
[Tanner 2003] Tanner, G.J.; Francki, K.T.; Abrahams, S.; Watson, J.M.; Larkin, P.J.; Ashton, A.R. Proanthocyanidin biosynthesis in plants. Purification of legume leucoanthocyanisdin reductase and molecular cloning of its own cDNA (2003), J. Biol. Chem., 278, 31647-31656.
[Tanner 1993] Tanner, G.J.; Kristiansen, K.N. Synthesis of 3,4-cis[3H]leucocyanidin and enzymic reduction to catechin (1993), Anal. Biochem., 209, 274-277.
[Xie 2003] Xie, D.Y.; Sharma, S.B.; Paiva, N.L.; Ferreira, D.; Dixon, R.A. Role of anthocyanidin reductase, encoded by BANYULS in plant flavonoid biosynthesis (2003), Science, 299, 396-399.
[Xie 2004] Xie, D.Y.; Sharma, S.B.; Dixon, R.A. Anthocyanidin reductases from Medicago truncatula and Arabidopsis thaliana (2004), Arch. Biochem. Biophys., 422, 91-102.
[Punyasiri 2004] Punyasiri, P.A.; Abeysinghe, I.S.; Kumar, V.; Treutter, D.; Duy, D.; Gosch, C.; Martens, S.; Forkmann, G.; Fischer, T.C. Flavonoid biosynthesis in the tea plant Camellia sinensis: properties of enzymes of the prominent epicatechin and catechin pathways (2004), Arch. Biochem. Biophys., 431, 22-30.
[Bogs 2005] Bogs, J.; Downey, M.O.; Harvey, J.S.; Ashton, A.R.; Tanner, G.J.; Robinson, S.P. Proanthocyanidin synthesis and expression of genes encoding leucoanthocyanidin reductase and anthocyanidin reductase in developing grape berries and grapevine leaves (2005), Plant Physiol., 139, 652-663.
[Paolocci 2007] Paolocci, F.; Robbins, M.P.; Madeo, L.; Arcioni, S.; Martens, S.; Damiani, F. Ectopic expression of a basic helix-loop-helix gene transactivates parallel pathways of proanthocyanidin biosynthesis. structure, expression analysis, and genetic control of leucoanthocyanidin 4-reductase and anthocyanidin reductase genes in Lotus corniculatus (2007), Plant Physiol., 143, 504-516.
[Pfeiffer 2006] Pfeiffer, J.; Kuehnel, C.; Brandt, J.; Duy, D.; Punyasiri, P.A.; Forkmann, G.; Fischer, T.C. Biosynthesis of flavan 3-ols by leucoanthocyanidin 4-reductases and anthocyanidin reductases in leaves of grape (Vitis vinifera L.), apple (Malus x domestica Borkh.) and other crops (2006), Plant Physiol. Biochem., 44, 323-334.
[Gagne 2009] Gagne, S.; Lacampagne, S.; Claisse, O.; Geny, L. Leucoanthocyanidin reductase and anthocyanidin reductase gene expression and activity in flowers, young berries and skins of Vitis vinifera L. cv. Cabernet-Sauvignon during development (2009), Plant Physiol. Biochem., 47, 282-290.
[Wang 2010] Wang, Y.; Zhang, Q.; Luo, Z. Isolation and expression of gene encoding leucoanthocyanidin reductase from Diospyros kaki during fruit development (2010), Biol. Plant., 54, 707-710.
[Mauge 2010] Mauge, C.; Granier, T.; dEstaintot, B.L.; Gargouri, M.; Manigand, C.; Schmitter, J.M.; Chaudiere, J.; Gallois, B. Crystal structure and catalytic mechanism of leucoanthocyanidin reductase from Vitis vinifera (2010), J. Mol. Biol., 397, 1079-1091.
[Lacampagne 2010] Lacampagne, S.; Gagne, S.; Geny, L. Involvement of abscisic acid in controlling the proanthocyanidin biosynthesis pathway in grape skin: new elements regarding the regulation of tannin composition and leucoanthocyanidin reductase (LAR) and anthocyanidin reductase (ANR) activities and expres (2010), J. Plant Growth Regul., 29, 81-90.
[Wang 2013] Wang, L.; Jiang, Y.; Yuan, L.; Lu, W.; Yang, L.; Karim, A.; Luo, K. Isolation and characterization of cDNAs encoding leucoanthocyanidin reductase and anthocyanidin reductase from Populus trichocarpa (2013), PLoS ONE, 8, e64664.
[Liu 2013] Liu, Y.; Shi, Z.; Maximova, S.; Payne, M.J.; Guiltinan, M.J. Proanthocyanidin synthesis in Theobroma cacao: genes encoding anthocyanidin synthase, anthocyanidin reductase, and leucoanthocyanidin reductase (2013), BMC Plant Biol., 13, 202.
[Yuan 2012] Yuan, L.; Wang, L.; Han, Z.; Jiang, Y.; Zhao, L.; Liu, H.; Yang, L.; Luo, K. Molecular cloning and characterization of PtrLAR3, a gene encoding leucoanthocyanidin reductase from Populus trichocarpa, and its constitutive expression enhances fungal resistance in transgenic plants (2012), J. Exp. Bot., 63, 2513-2524.
[Xiao 2014] Xiao, Y.H.; Yan, Q.; Ding, H.; Luo, M.; Hou, L.; Zhang, M.; Yao, D.; Liu, H.S.; Li, X.; Zhao, J.; Pei, Y. Transcriptome and biochemical analyses revealed a detailed proanthocyanidin biosynthesis pathway in brown cotton fiber (2014), PLoS ONE, 9, e86344.
[Kumar 2017] Kumar, V.; Yadav, S.K. Pyramiding of tea dihydroflavonol reductase and anthocyanidin reductase increases flavan-3-ols and improves protective ability under stress conditions in tobacco (2017), 3 Biotech, 7, 177 .
[Liao 2015] Liao, L.; Vimolmangkang, S.; Wei, G.; Zhou, H.; Korban, S.S.; Han, Y. Molecular characterization of genes encoding leucoanthocyanidin reductase involved in proanthocyanidin biosynthesis in apple (2015), Front. Plant Sci., 6, 243 .
[Wen 2015] Wen, P.F.; Ji, W.; Gao, M.Y.; Niu, T.Q.; Xing, Y.F.; Niu, X.Y. Accumulation of flavanols and expression of leucoanthocyanidin reductase induced by postharvest UV-C irradiation in grape berry (2015), Genet. Mol. Res., 14, 7687-7695 .
[Matsui 2016] Matsui, K.; Hisano, T.; Yasui, Y.; Mori, M.; Walker, A.R.; Morishita, T.; Katsu, K. Isolation and characterization of genes encoding leucoanthocyanidin reductase (FeLAR) and anthocyanidin reductase (FeANR) in buckwheat (Fagopyrum esculentum) (2016), J. Plant Physiol., 205, 41-47 .
[Zhao 2017] Zhao, L.; Jiang, X.L.; Qian, Y.M.; Wang, P.Q.; Xie, D.Y.; Gao, L.P.; Xia, T. Metabolic characterization of the anthocyanidin reductase pathway involved in the biosynthesis of flavan-3-ols in elite Shuchazao tea (Camellia sinensis) cultivar in the Field (2017), Molecules, 22, E2241 .
[Liu 2016] Liu, C.; Wang, X.; Shulaev, V.; Dixon, R.A. A role for leucoanthocyanidin reductase in the extension of proanthocyanidins (2016), Nat. Plants, 2, 16182 .
[Pang 2013] Pang, Y.; Abeysinghe, I.S.B.; He, J.; He, X.; Huhman, D. Mewan, K.M.; Sumner, L.W.; Yun, J.; Dixon, R.A. Functional characterization of proanthocyanidin pathway enzymes from tea and their application for metabolic engineering (2013), Plant Physiol., 161, 1103-1116 .
[Nemesio-Gorriz 2016] Nemesio-Gorriz, M.; Hammerbacher, A.; Ihrmark, K.; Kaellman, T.; Olson, A.; Lascoux, M.; Stenlid, J.; Gershenzon, J.; Elfstrand, M. Different alleles of a gene encoding leucoanthocyanidin reductase (PaLAR3) influence resistance against the fungus Heterobasidion parviporum in Picea abies (2016), Plant Physiol., 171, 2671-2681 .
[Wang 2018] Wang, P.; Zhang, L.; Jiang, X.; Dai, X.; Xu, L.; Li, T.; Xing, D.; Li, Y.; Li, M.; Gao, L.; Xia, T. Evolutionary and functional characterization of leucoanthocyanidin reductases from Camellia sinensis (2018), Planta, 247, 139-154 .
[Kim 2014] Kim, Y.B.; Thwe, A.A.; Kim, Y.; Li, X.; Cho, J.W.; Park, P.B.; Valan Arasu, M.; Abdullah Al-Dhabi, N.; Kim, S.J.; Suzuki, T.; Hyun Jho, K.; Park, S.U. Transcripts of anthocyanidin reductase and leucoanthocyanidin reductase and measurement of catechin and epicatechin in tartary buckwheat (2014), ScientificWorldJournal, 2014, 726567 .